Reactions and enzymes of one metabolic pathway
1. methyl-esterified homogalacturonan + H2O = homogalacturonan + methanol + H+
   enzyme: pectinesterase (EC 3.1.1.11) [Arabidopsis thaliana PME10, PME11, PME12, PME13, PME14, PME15, PME16, PME17, PME18, PME19, PME1, PME20]
   note: natural substrates
   ids: MetaCyc RXN-2102
2. homogalacturonan + H2O = homogalacturonan + D-galactopyranuronate
   enzyme: galacturonan 1,4-alpha-galacturonidase (EC 3.2.1.67) [Arabidopsis thaliana PGA3, At3g07850; Bacillus subtilis subsp. subtilis str. 168 lplD]
   note: natural substrates
   ids: MetaCyc GALACTURAN-14-ALPHA-GALACTURONIDASE-RXN
3. D-galactopyranuronate = aldehydo-D-galacturonate
   enzyme: no enzyme assigned
   note: natural substrates
   ids: MetaCyc RXN-14753
4. aldehydo-D-galacturonate = D-tagaturonate
   enzyme: glucuronate isomerase (EC 5.3.1.12) [Escherichia coli K-12 uxaC; Bacillus subtilis subsp. subtilis str. 168 uxaC]
   note: natural substrates
   ids: MetaCyc GALACTUROISOM-RXN
5. D-tagaturonate = D-fructuronate
   enzyme: tagaturonate epimerase (EC 5.1.2.7)
   note: natural substrates
   ids: MetaCyc RXN-14362; BRENDA BR52002
Gene names in square brackets are Swiss-Prot proteins with that EC number.

Pathway: pectin degradation II (MetaCyc pathway; reactions matched in BKMS-react)